MNXR201575: reaction in the MetaNetX namespace

Reaction: 3,3',5-triiodo-L-thyronine [side 1] + L-tryptophan [side 2] = 3,3',5-triiodo-L-thyronine [side 2] + L-tryptophan [side 1]
Mass and charge balanced. Transport between compartments.
Compounds:
- 3,3',5-triiodo-L-thyronine (MNXM1013; chebi:533015), C15H12I3NO4, charge 0, SMILES [NH3+][C@@H](CC1=CC(I)=C(OC2=CC=C(O)C(I)=C2)C(I)=C1)C(=O)[O-]
- L-tryptophan (MNXM741553; chebi:57912), C11H12N2O2, charge 0, SMILES [NH3+][C@@H](CC1=CNC2=C1C=CC=C2)C(=O)[O-]

The same reaction in each source database:
- Rhea 71411: 3,3',5-triiodo-L-thyronine(out) + L-tryptophan(in) = 3,3',5-triiodo-L-thyronine(in) + L-tryptophan(out)
